Regulon: ZML1 regulon
Species: Arabidopsis thaliana
Database: AGRIS AtRegNet
Regulator gene: AT3G21175, ZIM-like 1

Targets (2):
- DET3 (AT1G12840), vacuolar ATP synthase subunit C (VATC) / V-ATPase C subunit / vacuolar proton pump C subunit (DET3): direct, Taylor-Teeples et al. 2014, PMID 25533953
- VND7 (AT1G71930), vascular related NAC-domain protein 7: direct, Taylor-Teeples et al. 2014, PMID 25533953
